BIN2
Organism: Homo sapiens
Identifier: Q9UBW5
Protein name: Bridging integrator 2

Regulation collected from pathway and interaction resources:
Signalling regulators without a cited paper, each activates BIN2: PPP3CA, PPP3CB, PPP3CC [Wang]
FOXP3 (Forkhead box protein P3) regulates transcription of BIN2 [HTRIdb; PMID 20554955]
Binding partners, no direction known: BIN1 [BioGRID, HINT, IntAct, Wang; PMID 10903846, 33961781]

Intercellular roles and location: ecm, extracellular, intracellular